# 2,3-bisphosphoglycerate-dependent phosphoglycerate mutase (gene GPMA, UniProt Q83FQ7, HMDBP13172); also called BPG-dependent PGAM, PGAM, Phosphoglyceromutase, dPGM

Organism: Tropheryma whipplei str. Twist
EC: 5.4.2.11
Specific function: Catalyzes the interconversion of 2-phosphoglycerate and 3-phosphoglycerate.
Domains: PGAM (PF00300)

## Pathways
Biosynthesis of amino acids (map01230); Biosynthesis of secondary metabolites (map01110); Carbon metabolism (map01200); Glycine, serine and threonine metabolism (map00260); glycolysis; Glycolysis / Gluconeogenesis (map00010); Methane metabolism (map00680); Microbial metabolism in diverse environments (map01120)

## Gene Ontology
Biological process: gluconeogenesis; glycolysis
Molecular function: 2,3-bisphosphoglycerate-dependent phosphoglycerate mutase activity

## References
PMID 12902375